interleukin 10 receptor 

Organism: Homo sapiens

Subunits
Interleukin-10 receptor subunit alpha (IL10RA, UniProt Q13651). Receptor for IL10; binds IL10 with a high affinity.
Interleukin-10 receptor subunit beta (IL10RB, UniProt Q08334). Shared cell surface receptor required for the activation of five class 2 cytokines: IL10, IL22, IL26, IL28, and IFNL1. The IFNLR1/IL10RB dimer is a receptor for the cytokine ligands IFNL2 and IFNL3 and mediates their antiviral activity. The ligand/receptor complex stimulate the activation of the JAK/STAT signaling pathway leading to the expression of IFN-stimulated genes (ISG), which contribute to the antiviral state.

Regulation
Interleukin-10 activates (+) interleukin 10 receptor 
interleukin 10 receptor  activates (+) Tyrosine-protein kinase JAK1